iACB23LX: Novel high-quality model of A. baumannii ATCC 17978 (BioModels MODEL2309120001): Biosynthesis of siderophore group nonribosomal peptides
Organism: Acinetobacter baumannii ATCC 17978
5 reactions and 8 genes.

1. Isochorismate synthase, EC 5.4.4.2
   Chorismate <=> Isochorismate  (cytosol)
   Genes: YP_001085393.1
   Rhea 18985, 18986; KEGG R01717; MetaNetX MNXR100784

2. Isochorismatase, EC 3.3.2.1
   H2O + Isochorismate => 2,3-Dihydro-2,3-dihydroxybenzoate + Pyruvate  (cytosol)
   Genes: YP_001085401.1
   Rhea 11112, 11113; KEGG R03037; MetaNetX MNXR100785

3. 2,3-dihydro-2,3-dihydroxybenzoate dehydrogenase, EC 1.3.1.28
   2,3-Dihydro-2,3-dihydroxybenzoate + NAD+ <=> 2,3-Dihydroxybenzoate + H+ + NADH  (cytosol)
   Genes: YP_001083579.1 or YP_001085598.1
   Rhea 23824, 23825; KEGG R01505; MetaNetX MNXR97368

4. 2,3-dihydroxybenzoate:L-serine ligase
   6 ATP + 3 2,3-Dihydroxybenzoate + 3 L-Serine => Enterochelin + 6 AMP + 6 Diphosphate + 3 H+  (cytosol)
   Genes: YP_001085599.1 or YP_001085394.1 or YP_001085587.1
   KEGG R07644

5. Dehydroshikimate dehydratase, EC 4.2.1.118
   3-Dehydroshikimate => H2O + 3,4-Dihydroxybenzoate  (cytosol)
   Genes: YP_001084911.1
   Rhea 24848, 24849; KEGG R01627; MetaNetX MNXR97453

Genes: YP_001083579.1, YP_001085598.1, YP_001085393.1, YP_001085401.1, YP_001085599.1, YP_001085394.1, YP_001085587.1, YP_001084911.1